Pathway: biotin biosynthesis
Organism: Wigglesworthia glossinidia brevipalpis

Class: Cofactor biosynthesis

Member: Pimeloyl-[acyl-carrier protein] methyl ester esterase, gene bioH (WIGBR5850), UniProt Q8D1X1, EC 3.1.1.85
  6-carboxyhexanoyl-[ACP] methyl ester + H2O = 6-carboxyhexanoyl-[ACP] + methanol + H(+) [RHEA:42700]
  Location: Cytoplasm
  Evidence for the pathway: by sequence model

Sub-pathway: biotin from 7,8-diaminononanoate
Step 1 of 2: ATP-dependent dethiobiotin synthetase BioD, gene bioD (WIGBR4560), UniProt Q8D298, EC 6.3.3.3
  (7R,8S)-7,8-diammoniononanoate + CO2 + ATP = (4R,5S)-dethiobiotin + ADP + phosphate + 3 H(+) [RHEA:15805]
  Cofactors: Mg(2+)
  Location: Cytoplasm
  Function: Catalyzes a mechanistically unusual reaction, the ATP-dependent insertion of CO2 between the N7 and N8 nitrogen atoms of 7,8-diaminopelargonic acid (DAPA, also called 7,8-diammoniononanoate) to form a ureido ring.
  Evidence for the pathway: by sequence model
Step 2 of 2: Biotin synthase, gene bioB (WIGBR4530), UniProt Q8D2A1, EC 2.8.1.6
  (4R,5S)-dethiobiotin + (sulfur carrier)-SH + 2 reduced [2Fe-2S]-[ferredoxin] + 2 S-adenosyl-L-methionine = (sulfur carrier)-H + biotin + 2 5'-deoxyadenosine + 2 L-methionine + 2 oxidized [2Fe-2S]-[ferredoxin] [RHEA:22060]
  Cofactors: [4Fe-4S] cluster, [2Fe-2S] cluster
  Function: Catalyzes the conversion of dethiobiotin (DTB) to biotin by the insertion of a sulfur atom into dethiobiotin via a radical-based mechanism.
  Evidence for the pathway: by sequence model
